NPY5R
Organism: Homo sapiens
Identifier: Q15761
Protein name: Neuropeptide Y receptor type 5

Regulation collected from pathway and interaction resources:
- NPY (Pro-neuropeptide Y) activates NPY5R [CellChatDB, CellPhoneDB, CellTalkDB, EMBRACE, Fantom5, Guide2Pharma, HPMR, HPRD, Ramilowski2015, SIGNOR, STRING, Wang, connectomeDB2020, iTALK, scConnect; PMID 8824284, 12007534, 12417094, 11825645]
- PYY (Peptide YY) activates NPY5R [CellChatDB, CellPhoneDB, CellTalkDB, Fantom5, HPMR, HPRD, Ramilowski2015, SIGNOR, STRING, Wang, connectomeDB2020, iTALK; PMID 11825645, 12665544, 13]
- PPY (Pancreatic polypeptide prohormone) activates NPY5R [CellChatDB, CellPhoneDB, CellTalkDB, EMBRACE, Fantom5, Guide2Pharma, Ramilowski2015, STRING, connectomeDB2020, iTALK, scConnect; PMID 8824284]
- HIF1A (Hypoxia-inducible factor 1-alpha) regulates transcription of NPY5R [HTRIdb; PMID 19828020]

Intercellular roles and location: cell surface, extracellular, intracellular, plasma membrane, plasma membrane transmembrane, receptor, transmembrane